ROS Detoxification in Escherichia coli BL21(DE3)
Subsystem of iEC1356_Bl21DE3, a genome-scale metabolic model of Escherichia coli BL21(DE3). It holds 2 reactions and 4 genes.
The model file names no subsystems; reactions are grouped by the subsystem or pathway that their identifiers have in BiGG, VMH, KEGG or MetaCyc, so a group may be only a fragment of its pathway.

reaction | equation | compartment | EC | gene rule | PMID
Catalase | 2 Hydrogen peroxide => 2 H2O + O2 | cytosol | 1.11.1.21, 1.11.1.6 | ECD_RS08925 or ECD_RS20070 | - Closed in the default model.
Superoxide dismutase | 2 H+ + 2 Superoxide anion => Hydrogen peroxide + O2 | cytosol | 1.15.1.1 | ECD_RS19885 or ECD_RS08530 | - Closed in the default model.

Genes: ECD_RS08925, ECD_RS20070, ECD_RS19885, ECD_RS08530